MNXR107783: R02861

Reaction: CO2 + (S)-nicotine = 1-methylpyrrolinium + H(+) + nicotinate
Mass and charge balanced.
Compounds:
- CO2 (MNXM13; chebi:16526), CO2, charge 0, SMILES O=C=O
- (S)-nicotine (MNXM727560; chebi:59806), C10H15N2, charge 1, SMILES C[NH+]1CCC[C@H]1C1=CN=CC=C1
- 1-methylpyrrolinium (MNXM1615; chebi:27435), C5H10N, charge 1, SMILES C[N+]1=CCCC1
- H(+) (MNXM1; mnx:PROTON), H, charge 1, SMILES [H+]
- nicotinate (MNXM274; chebi:32544), C6H4NO2, charge -1, SMILES O=C([O-])C1=CN=CC=C1

The same reaction in each source database:
- KEGG R02861: Nicotine + CO2 + H+ <=> 1-Methylpyrrolinium + Nicotinate
- ModelSEED rxn02053 (R02861): H+ + Niacin + 1-Methylpyrrolinium = CO2 + Nicotine
